Organism: Homo sapiens

Regulation collected from pathway and interaction resources:
1. AR (Androgen receptor) regulates transcription of [this gene product] [HTRIdb; PMID 20610535]

Intercellular roles and location: cell surface ligand, ligand, secreted

Target: C1QL3
Identifier: Q5VWW1
Protein name: Complement C1q-like protein 3